CAND1: innate immunity interactions
Curated in InnateDB. Organism: Homo sapiens.

CAND1 physically associates with CUL1 (physical association). anti tag coimmunoprecipitation, epithelial cell, embryonic kidney cell line, PMID 21145461
CAND1 physically associates with CUL4B (physical association). anti tag coimmunoprecipitation, epithelial cell, embryonic kidney cell line, PMID 21145461
CAND1 physically associates with CUL5 (physical association). anti tag coimmunoprecipitation, epithelial cell, embryonic kidney cell line, PMID 21145461
CUL1 physically associates with CAND1 (physical association). anti tag coimmunoprecipitation, epithelial cell, embryonic kidney cell line, PMID 21145461